LSM4 (LSM4 homolog, U6 small nuclear RNA associated (S. cerevisiae))
Signalling relations curated in SPIKE. Organism: Homo sapiens.

Interacts with: LSM2 (IP) [PMID 16189514]; SNURF (IP) [PMID 17353931]; NMI (IP) [PMID 16189514]; CALCOCO2 (Y2H) [PMID 16189514, 17145710]; LSM1 (IP) [PMID 16189514]; LSM6 (IP) [PMID 16189514]; LSM7 (Y2H) [PMID 17145710]; LSM8 (Y2H) [PMID 17145710]; LSM5 (IP) [PMID 16189514]; LSM3 (IP) [PMID 16189514]; SNRPN (Y2H) [PMID 17145710]; SNRPE (IP) [PMID 16189514]; CSNK2B (IP) [PMID 16713569]; SMN1 (IP) [PMID 16189514]